Organism: Homo sapiens

Components:
- PIGF (GPI ethanolamine phosphate transferase, stabilizing subunit, UniProt Q07326)
- PIGO (this complex, catalytic subunit, UniProt Q8TEQ8)

Disease: A rare, congenital disorder of glycosylation-related bone disorder characterized by hypotonia, severe developmental delay, intellectual disability, seizures, increased serum alkaline phosphatase, short distal phalanges with hypoplastic nails, and dysmorphic facial features. In some cases, cleft palate, megacolon, anorectal malformations, and congenital heart defects have been reported [MONDO:0016596].
EC: 2
Reactome: R-HSA-162885
Evidence: biological system reconstruction evidence based on inference from background scientific knowledge used in manual assertion (ECO:0005547)
References: PMID 32156170, PMID 29484956

Complex: Glycosylphosphatidylinsitol ethanolamine-phosphate transferase III complex
Complex Portal accession: CPX-2679
Also called: GPI-ET-III complex; GPI ethanolamine phosphate transferase 3

Ethanolamine phosphate transferase involved in glycosylphosphatidylinositol (GPI)-anchor biosynthesis. Transfers ethanolamine phosphate to the 6-position of the GPI third mannose in Man-Man-Man-(EtNP)Man-GlcN-(acyl)PI, sequentially followed by the addition of a phosphoethanolamine moiety to the second mannose by the GPI-ET-II (CPX-2677).

Properties: PIGF acts to stablize the PIGO enzyme.

Gene Ontology: mannose-ethanolamine phosphotransferase activity (GO:0051377); endoplasmic reticulum membrane (GO:0005789)